A drug

## Properties
* Formula: C13H17Br2NO2
* Exact mass: 376.9626
* Mol weight: 379.09

## Efficacy
* Mucolytic

The drug described above: Dembrexine (INN)
KEGG drug D07786
Also called: Sputolosin (TN)

## Comment
* Bromhexine derivative

## Cross-references
* CAS: 83200-09-3
* PubChem: 96024483
* LigandBox: D07786
